Pathway figure: Conserved apoptotic pathways
Paper: The p53-caspase-2 axis in the cell cycle and DNA damage response. Yoon Lim, et al. Exp Mol Med. 2021 Apr;53(4):517-527. PMC8102494, F1
Candidate Caenorhabditis elegans genes, from OCR of the figure and alias matching: egl-1, ced-9, ced-4, ced-3
Candidate Homo sapiens genes, from OCR of the figure and alias matching: BAX, BID, TNF, FAS, FADD
Candidate Mus musculus genes, from OCR of the figure and alias matching: Bax, Bid, Tnf, Fas, Fadd

Caption: Core apoptotic machinery in C. elegans and in mammals that drives caspase activation is shown. In mammals, there are two main apoptosis pathways. In the intrinsic pathway, various cellular insults result in MOMP and cytochrome c release from mitochondria, which drives apoptosome-dependent caspase-3 activation. In the extrinsic pathway, TNF family members activate caspase-8 via DISC. Activated caspase-8 and caspase-9 mediate the processing and activation of effector caspases, of which caspase-3 is the most prominent. The figure was created with BioRender.com.
